# Aspartate carbamoyltransferase (gene PYRB, UniProt Q8DZQ5, HMDBP12580); also called Aspartate transcarbamylase, ATCase

Organism: Streptococcus agalactiae 2603V/R
EC: 2.1.3.2
Domains: OTCace (PF00185), OTCace_N (PF02729)

## Pathways
Alanine, aspartate and glutamate metabolism (map00250); Biosynthesis of cofactors (map01240); Pyrimidine metabolism (map00240); UMP biosynthesis via de novo pathway

## Associated metabolites
Carbamoyl

## Gene Ontology
Biological process: cellular amino acid metabolic process; 'de novo' pyrimidine nucleobase biosynthetic process; 'de novo' UMP biosynthetic process
Molecular function: amino acid binding; aspartate carbamoyltransferase activity

## References
PMID 12200547